Relations of Homo sapiens CLDN18 in Comparative Toxicogenomics Database, through Pathway Commons
Gene-to-gene relations here were derived automatically, often by joining two papers through a shared chemical. They need not mean that one gene acts on the other.

CLDN18 has its expression controlled by NOG [PMID 27188386].
CLDN18 is affected by 8'-apo-beta,psi-caroten-8'-al [PMID 17034753]; Arsenic [PMID 25304211]; aflatoxin B1 [PMID 27153756]; benzo[a]pyrene [PMID 27901495]; beta-carotene [PMID 17034753]; bisphenol A [PMID 31601247]; disodium selenite [PMID 18175754]; dorsomorphin [PMID 27188386]; fulvestrant [PMID 31601247]; iron dichloride [PMID 35984750]; mercury dibromide [PMID 27188386]; phenylmercury acetate [PMID 26272509, 27188386]; tetrathiomolybdate(2-) [PMID 37290678]; valproic acid [PMID 25979313].